One subsystem of OptFlux repository model iOD907, a genome-scale metabolic model of Kluyveromyces lactis NRRL Y-1140: 3 reactions and 3 genes.

reaction | equation | compartment | EC | gene rule | PMID
R01431 C3 (Xylitol+NADP+<=>D-Xylose+NADPH+H+) | C00379 Xylitol + C00006 NADP+ <-> C00181 D-Xylose + C00005 NADPH + C00080 H+ | cytoplasmic | 1.1.1.21, 1.1.1.307 | XYL1_KLLA0E21627g | -
R01896 C3 (Xylitol+NAD+<=>D-Xylulose+NADH+H+) | C00003 NAD+ + C00379 Xylitol <-> C00310 D-Xylulose + C00004 NADH + C00080 H+ | cytoplasmic | 1.1.1.9 | SOR1_KLULA_KLLA0D05511g | -
R01639 C3 (ATP+D-Xylulose=>ADP+D-Xylulose5-phosphate) | C00002 ATP + C00310 D-Xylulose -> C00231_D-Xylulose 5-phosphate_C5H11O8P + C00008 ADP | cytoplasmic | 2.7.1.17 | XKS1_KLULA_KLLA0E09769g | -

Subsystem: Pentose and glucuronate interconversions